ZNF346
Organism: Homo sapiens
Identifier: Q9UL40
Protein name: Zinc finger protein 346

Regulation collected from pathway and interaction resources:
- XPO5 (Exportin-5) activates ZNF346 [HPRD, Wang; PMID 15254228]
- Signalling regulators without a cited paper, each activates ZNF346: NEK6 [Wang]
- Binding partners, no direction known: EIF2AK2 [HINT, InnateDB, IntAct; PMID 21903422, 32707033, 35271311, 36949045]; ILF3 [HINT, HPRD, Lit-BM-17; PMID 15254228, 33961781, 35271311]; NKRF [HINT, HuRI, IntAct; PMID 33961781, 32296183]; TARBP2 [HuRI, IntAct; PMID 25416956, 32296183]

Intercellular roles and location: intracellular